pck1 (ZFIN:ZDB-GENE-030909-11)
GO-CAM causal activity model. Organism: Danio rerio.

Annotated activities:
- pck1 acts causally upstream of or within monoatomic ion homeostasis [mutant phenotype: PMID 25999794]
- pck1 acts causally upstream of or within response to glucose [direct assay: PMID 17446233]